A model for Rac1, NF2/merlin, and cAMP regulate SC myelination
Rac1 Controls Schwann Cell Myelination through cAMP and NF2/merlin. Li Guo, et al. J Neurosci. 2012 Nov 28;32(48):17251-17261. PMC3601465, F8

A model for Rac1, NF2/merlin, and cAMP regulate SC myelination. Rac1 regulates NF2/merlin phosphorylation through PAK in SC. Rac1 knock-out decreases phosphorylation of PAK and phosphorylation of NF2/merlin. Nonphosphorylated form of NF2/merlin negatively regulates cAMP-mediated myelination in the absence of Rac1. NF2/merlin mutation restores cAMP levels in Rac1-CKO SCs and allows myelin formation. Reduced cAMP level is a cause for the myelination defect in Rac1-CKO mice. Elevation of cAMP by rolipram rescued myelin formation in Rac1-CKO mice in vivo. Elevation of cAMP by forskolin also increases NF2/merlin phosphorylation. These findings support a novel pathway through which Rac1 regulates SC myelination through NF2/merlin and cAMP signaling.

Automatic matches of the figure's words to Homo sapiens gene names (unchecked): RAC1, NF2, PAK3, PAK5, PAK2, PAK6, PAK1, PAK4
